Organism: Epichloe sp. LpTG-3 NEA12
Core enzymes: TC (Pyr4), PT (PaxC), PT (DMATS), PT (DMATS), PPPS

Genes, in cluster order
- idtP (UUW39093.1; 518 aa, -): cytochrome P450 monooxygenase IdtP
- idtQ (UUW39094.1; 537 aa, +): cytochrome P450 monooxygenase IdtQ
- idtF (UUW39095.1; 439 aa, +): DMATS-type prenyltransferase IdtF
- idtC (UUW39096.1; 345 aa, -): prenyltransferase IdtC
- idtB (UUW39097.1; 227 aa, +): terpene cyclase IdtB
- idtG (UUW39098.1; 333 aa, +): geranylgeranyl pyrophosphate synthase IdtG
- idtS (UUW39099.1; 283 aa, -): hypothetical protein IdtS
- idtM (UUW39100.1; 472 aa, +): FAD-dependent monooxygenase IdtM
- idtK (UUW39101.1; 532 aa, +): cytochrome P450 monooxygenase IdtK
- idt3 (UUW39102.1; 269 aa, +): hypothetical protein Idt3
- PKS (UUW39103.1; 160 aa, -): truncated polyketide synthase PKS
- idt1 (UUW39104.1; 397 aa, -): cytochrome P450 monooxygenase Idt1
- idtA (UUW39105.1; 315 aa, +): acetyltransferase IdtA
- idtD (UUW39106.1; 440 aa, +): DMATS-type prenyltransferase IdtD
- transposase (UUW39107.1; 869 aa, +): transposase Transposase
- unknown (UUW39108.1; 369 aa, +): DDE endonuclease domain-containing protein Unknown
- idtO (UUW39109.1; 447 aa, +): FAD-linked oxidoreductase IdtO

References: doi:10.3389/ffunb.2022.944234

The cluster makes epoxyjanthitrem (FunBGCs FBGC00184).